A KEGG ortholog group

Functional classification:
* KEGG Orthology (KO) > Brite Hierarchies > Protein families: signaling and cellular processes > Transporters
* Transporters > Other transporters > Electrochemical potential-driven transporters

The ortholog described above: Ca2+:H+ antiporter
KEGG ortholog K07300
Symbol: chaA, CAX

Genes in model organisms:
* Saccharomyces cerevisiae (budding yeast): VCX1, VNX1
* Arabidopsis thaliana (thale cress): CAX6, CAX5, CAX1, CAX2, CAX3, CAX4
* Escherichia coli K-12 MG1655: chaA
* Bacillus subtilis subsp. subtilis 168: yfkE
* Schizosaccharomyces pombe (fission yeast): vcx1, sst1
* Oryza sativa japonica (Japanese rice): CAX1a, CAX2, CAX3, CAX1b, CAX1c, 9271552
* Mycobacterium tuberculosis H37Rv: chaA
* Synechocystis sp. PCC 6803: slr1336

Cross-references:
* COG: COG0387
* TC: 2.A.19

References:
* Radchenko MV et al. Potassium/proton antiport system of Escherichia coli. J Biol Chem 281:19822-9 (2006) doi:10.1074/jbc.M600333200
* Emery L et al. Protein Phylogenetic Analysis of Ca(2+)/cation Antiporters and Insights into their Evolution in Plants. Front Plant Sci 3:1 (2012) doi:10.3389/fpls.2012.00001
* Cagnac O et al. Identification and characterization of Vnx1p, a novel type of vacuolar monovalent cation/H+ antiporter of Saccharomyces cerevisiae. J Biol Chem 282:24284-93 (2007) doi:10.1074/jbc.M703116200
